Organism: Escherichia coli (strain 55989 / EAEC)

Sub-pathway: dTMP from thymine
Step 1 of 2: Thymidine phosphorylase, gene deoA (EC55989_5044), UniProt B7LEM8, EC 2.4.2.4
  thymidine + phosphate = 2-deoxy-alpha-D-ribose 1-phosphate + thymine [RHEA:16037]
  Function: The enzymes which catalyze the reversible phosphorolysis of pyrimidine nucleosides are involved in the degradation of these compounds and in their utilization as carbon and energy sources, or in the rescue of pyrimidine bases for nucleotide synthesis.
  Evidence for the pathway: by sequence model

Pathway: dTMP biosynthesis via salvage pathway (pyrimidine metabolism) in Escherichia coli (strain 55989 / EAEC).
